RSA4 (SGD:S000000668)
Organism: Saccharomyces cerevisiae S288C
Type: Gene Ontology causal activity model

Annotated activities:
- RSA4 has no recorded molecular function [no data found: GO_REF:0000015]
- RSA4 acts in ribosomal large subunit assembly [mutant phenotype: PMID 16221974]
- RSA4 acts in protein-RNA complex remodeling (input preribosome, large subunit precursor) [mutant phenotype: PMID 19737519]
Other statements:
- RSA4 (located in nucleolus) [direct assay: PMID 16221974]